MNXR195432: Dehydroshikimate dehydratase

Reaction: 3,4-dihydroxybenzoate + H2O = 3-dehydroshikimate
Mass and charge balanced.
EC numbers: 4.2.1.118 (3-dehydroshikimate dehydratase)

The same reaction in each source database:
- BiGG DHSKDH (Dehydroshikimate dehydratase): H2O H2O + 3,4-Dihydroxybenzoate = 3-Dehydroshikimate
- KEGG R01627 (3-dehydroshikimate hydro-lyase): 3-Dehydroshikimate <=> 3,4-Dihydroxybenzoate + H2O
- MetaCyc DHSHIKIMATE-DEHYDRO-RXN: 3-dehydroshikimate => protocatechuate + H2O
- Rhea 24848: 3-dehydroshikimate = 3,4-dihydroxybenzoate + H2O
- SABIO-RK 1768: 3-Dehydroshikimate = H2O + 3,4-Dihydroxybenzoate
- ModelSEED rxn01188 (3-dehydroshikimate hydro-lyase; 3-Dehydroshikimate hydro-lyase; 3-dehydroshikimate dehydratase; R01627; dehydroshikimate dehydratase): 3-Dehydroshikimate = H2O + Protocatechuate
- VMH DHSKDH: 3-Dehydroshikimate => Water + Protocatechuate
